Text mining of the figure suggests these Homo sapiens genes: BAD, BMF, BID, BIK, HRK, MCL1, BCL2, BAX

Caption: In response to death signaling, activator BH3-only proteins are triggered to interact with BAX and BAK, inducing BAX and BAK oligomerization. This oligomerization is followed by MOMP, which releases proapoptotic factors such as cytochrome c to the cytosol. Cytosolic cytochrome c forms a complex with apoptosis protease–activating factor–1 (APAF-1) and caspase-9 to make the holoenzyme known as the apoptosome, which in turn activates effector caspase-3, leading to widespread proteolysis. This pathway can be interrupted by antiapoptotic members, such as BCL2, which can bind activator BH3-only proteins, preventing their interaction with BAX and BAK. This inhibitory interaction can itself be antagonized by sensitizer BH3-only domains, which compete for the binding site in BCL2, displacing activators bound by BCL2. BFL1, BCL2-related gene expressed in fetal liver.
Paper: Chronic lymphocytic leukemia requires BCL2 to sequester prodeath BIM, explaining sensitivity to BCL2 antagonist ABT-737. Victoria Del Gaizo Moore, et al. J Clin Invest. 2007 Jan 2;117(1):112-121. PMC1716201, F1
Pathway figure: Chronic lymphocytic leukemia requires BCL2 to sequester prodeath BIM, explaining sensitivity to BCL2 antagonist ABT-737
